Candidate Homo sapiens genes, from OCR of the figure and alias matching: TNF, EGF, GRB2, CDC42, MYD88, FAS, CD14, TRAF6, TAB1, TAB2, ECSIT, TRAF2, DAXX, MST1, RAF1, FLNA, MPI, NLK, CDC25B, ELK1, JUND, MAX, MEF2C

Caption: Targeted genes of network in schematic diagram of the MAPK signaling pathway. Red star denotes targeted gene
Paper: RNA-seq reveals co-dysregulated circular RNAs in the adenomyosis eutopic endometrium and endometrial–myometrial interface. Zhengchen Guo, et al. BMC Womens Health. 2022;22:293. PMC9284893, F8
Pathway figure: RNA-seq reveals co-dysregulated circular RNAs in the adenomyosis eutopic endometrium and endometrial–myometrial interface
